Automatic matches of the figure's words to Homo sapiens gene names (unchecked): MYD88, TLR4, IRAK4, TRAF3, IRAK1, TRAF6, TBK1, IRF3, IL1B
Automatic matches of the figure's words to Mus musculus gene names (unchecked): Myd88, Irak4, Traf3, Irak1, Traf6, Tbk1, Irf3

Caption: The Toll-like receptor 4 (TLR4) signaling pathway. TLR4 and its co-receptor MD-2 can signal through two different pathways, the myeloid differentiation primary response protein 88 (MyD88)-dependent and MyD88-independent pathway. In MyD88-dependent pathway, the signal transduces through Interleukin 1 receptor associated kinase 4 and 1 (IRAK4 and IRAK1) and the following TNF receptor associated factor 6 (TRAF6). The activation of TRAF6 leads to phosphorylation of inhibitors of nuclear factor κB Kinases (IKKs), which in turn activates the IκB. The activation of IκB leads to its degradation and the initiation of activation of NFκB and the production of proinflammatory cytokines, for example, Tumor Necrosis Factor (TNF), IL-1β and IL-6 (). In contrast, MyD88-independent pathway adopts the adaptor protein TRIF and transduces the signal through TRAF3, TBK1 and IKKε, which then phosphorylates interferon regulatory factor 3 (IRF3). IRF3 then translocates to the nucleus and promotes the transcription of type 1 interferons. Drugs of abuse like opioids, alcohol and psychostimulants may activate TLR4 signaling and induce pro-inflammatory responses.
Paper: Toll-Like Receptor 4 Signaling and Drug Addiction. Ruyan Wu, et al. Front Pharmacol. 2020;11:603445. PMC7793839, F1
Pathway figure: Toll-like receptor 4 (TLR4) signaling pathway
